Organism: Homo sapiens

Complexes listed under this subunit:
[this subunit] x2 [PDB; PDB:1f17, PDB:3had, PDB:1m75, PDB:1f0y, PDB:1il0, PDB:1lso, PDB:3rqs, PDB:2hdh]

Subunit: HADH